Pathway: glutathione metabolism
Organism: Bacillus subtilis (strain 168)

Class: Sulfur metabolism

Member: Glutathione hydrolase proenzyme, gene ggt (BSU18410), UniProt P54422, EC 3.4.19.13, 2.3.2.2
  an N-terminal (5-L-glutamyl)-[peptide] + an alpha-amino acid = 5-L-glutamyl amino acid + an N-terminal L-alpha-aminoacyl-[peptide] [RHEA:23904] PMID:20088880
  glutathione + H2O = L-cysteinylglycine + L-glutamate [RHEA:28807]
  an S-substituted glutathione + H2O = an S-substituted L-cysteinylglycine + L-glutamate [RHEA:59468]
  Location: Secreted
